Photoreceptor cell outer segment organization enabled by tmem216 Drer
Organism: Danio rerio
Type: Gene Ontology causal activity model

Activities:
1. activity of tmem216 [mutant phenotype: PMID 32687549]
   is causally upstream of or within photoreceptor cell outer segment organization [mutant phenotype: PMID 32687549]
Other statements:
- molecular_function
- photoreceptor cell outer segment organization
- tmem216

Gene products: tmem216